Regulon: GbsR (YuaC) regulon
Species: Bacillus amyloliquefaciens FZB42
Database: RegPrecise 3
Biological process: Glycine betaine synthesis
Effector: Choline
Regulator family: MarR
Regulator locus tag: RBAM_028170
Regulog: GbsR (YuaC) - Bacillales
Regulator type: Transcription factor
Regulation mode: repressor
Size: 2 genes in 1 operons
Method: comparative genomics reconstruction; positions are relative to the first gene's start codon

Regulated operons:
Operon gbsA-gbsB
  Site: ATTAAATTTTTATTTAAC at -47 (score 6.2)
  gbsA (RBAM_028160): Betaine aldehyde dehydrogenase (EC 1.2.1.8)
  gbsB (RBAM_028150): Choline dehydrogenase
